Proposed astaxanthin biosynthetic pathway in Sphingomonas sp
Genome mining of astaxanthin biosynthetic genes from Sphingomonas  sp. ATCC 55669 for heterologous overproduction in Escherichia coli . Tian Ma, et al. Biotechnol J. 2016 Feb;11(2):228-237. PMC5064606, F1

Proposed astaxanthin biosynthetic pathway in Sphingomonas sp. ATCC 55669. (A) In the strain Sphingomonas sp. ATCC 55669, upstream events via the MEP pathway to get the precursors IPP and DMAPP. (B) The downstream carotenoid pathway involved the conversion of intermediates IPP and DMAPP to astaxanthin. DXS, 1‐deoxy‐D‐xylulose‐5‐phosphate synthase; DXR, 1‐deoxy‐D‐xylulose‐5‐phosphate reductoisomerase; IspD, 2‐C‐methyl‐D‐erythritol 4‐phosphate cytidylyltransferase; IspE, 4‐diphosphocytidyl‐2‐C‐methyl‐D‐erythritol kinase; IspF, 2‐C‐methyl‐D‐erythritol 2,4‐cyclodiphosphate synthase; IspG, (E)‐4‐hydroxy‐3‐methylbut‐2‐enyl‐diphosphate synthase; IspH, 4‐hydroxy‐3‐methylbut‐2‐enyl diphosphate reductase. G‐3‐P,D‐glyceraldehyde 3‐phosphate; DXP, 1‐deoxy‐D‐xylulose 5‐phosphate; CDP‐ME, 4‐(cytidine 5'‐diphospho)‐2‐C‐methyl‐D‐erythritol; CDP‐ME2P, 2‐phospho‐4‐(cytidine 5'‐diphospho)‐2‐C‐methyl‐D‐erythritol; ME‐cPP, 2‐C‐methyl‐D‐erythritol 2,4‐cyclodiphosphate; HMBPP, 1‐hydroxy‐2‐methyl‐2‐butenyl 4‐diphosphate.

Text mining of the figure suggests these Homo sapiens genes: CTSL, NLN, CRPPA, CUX1, NPPA, HAPLN1, SLC6A8, OPN1LW, INPP5E
